Curated chemical-gene interactions, Comparative Toxicogenomics Database
Organism: Homo sapiens

Interactions in context:
- AKR1C1 protein results in increased metabolism of the compound (PMID 8573067)

Compound: prostaglandin G2 (MeSH C038291)
